Automatic matches of the figure's words to Homo sapiens gene names (unchecked): MAPK3, BAP1, NGF, EGFR

Caption: Growth factors trigger local and long distance signalling. In the cell body, various growth factors, such as NGF and EGF, trigger the activation of the MAPK pathway. After the activation of TrkA (shown in blue) several positive feedback loops induce persistent MAPK signalling, causing cell differentiation. Rab GTPases regulate endosomal dynamics and signalling; for example, internalization of TrkA receptor in Rab5-positive endosomes, acts as a positive feedback loop for TrkA signalling, as shown by S. Halegoua (New York, NY, USA). Conversely, EGFR (red) is rapidly internalized to Rab7-positive endosomes in a process regulated by ubiquitination, in which EGFR signalling is rapidly downregulated. Both EGFR and TrkA are ubiquitinated and can signal from early endosomes (EE). However, how ubiquitination regulates TrkA endocytosis and why the signalling of both receptors from EE is different is still a matter of debate (see ). In distal parts of the cells, such as axons in neurons, growth factor signalling might be transmitted to the cell body by using phosphorylation waves (small red arrows) or motor-regulated vesicle transport of a signalling endosome. EGFR, epidermal growth factor receptor; imp-β, importin-β; LE/L, late endosome/lysosome; MAPK, mitogen-activated protein kinase; NGF, nerve growth factor; PKC, protein kinase C; TrkA, tyrosine kinase A receptor.
Paper: Commuting within the cell—mind the GAPs. Workshop on Systems Dynamics of Intracellular Communication:Overcoming Distance in Signalling Networks. Francisca C. Bronfman, et al. EMBO Rep. 2007 Nov;8(11):1011-1015. PMC2247392, F2
Pathway figure: Growth factors trigger local and long distance signalling
